glyceollin biosynthesis

Organisms with evidence: Glycine max
Source: PlantCyc 17.0

Identifier: PWY-2762
Pathway class: Isoflavonoid Phytoalexin Biosynthesis; Isoflavonoid Biosynthesis
Part of: superpathway of pterocarpan biosynthesis (via daidzein)
Linked pathways: (-)-glycinol -> (-)-glycinol biosynthesis
Expected taxonomic range: Fabaceae
References: PMID 9648734, 12399178, 1622242

Summary:
The final enzymatic steps in glyceollin biosynthesis include the introduction of dimethylallyl groups to (-)-glycinol leading to two prenylated precursors (glyceollidin I and II) with the subsequent cyclization of those intermediates producing the three glyceollins (I - III) identified in soybean. These steps closely resemble the final biosynthetic sequence reported for phaseollin accumulation in bean. A fourth glyceollin, the 3-O-methyl derivative of 2-dimethylallyl-trihydroxypterocarpan (2-DMA-THP) has been reported in soybean, but has not yet been further confirmed by other researchers. Cytochrome P450 dependent enzymes are highly involved in the glyceollin biosynthesis, catalyzing five out of fourteen enzymatic steps, which convert phenylalanine to the final glyceollins. Beside of the P450's involved in the early and intermediate steps and common to other pathways as well (cinnamte-4-hydroxylase, isoflavone synthase, isoflavone-2'-hydroxylase), the glyceollin specific P450 enzymes (3,9-dihydroxypterocarpan 6a-hydroxylase, prenylpterocarpan cyclase) are recognized as highly inducible, regarded as presumably transcriptionally regulated enzymes [PMID 9648734] and useful for monitoring plant defense response on a molecular level. Prenylation of pterocarpans, and isoflavonoids in general, leads to more complex structures, improves lipid solubility and has been reported to increase their antifungal and antifeedant activity. Plants, involving the phytoalexin glyceollin in their defense repertoire, can obviously distinguish between different kinds of stress. Simple wounding of plant tissues was not sufficient to increase glyceollin production, whereas elicitation with fungal pathogens resulted in a fast and specific glyceollin accumulation. However, it has been shown that such a response is triggered by a complex cascade of events and depends on many different factors including the age of tissues, light and the generation of an "elicitation competency" in the responding cells. Glyceollins have been found to be bacteriostatic, hence influencing nitrogen-fixing soybean symbionts. However, rhizobial polysaccharides can act as antagonists in the negative regulation of defense activation [PMID 12399178] inducing the production of certain isoflavonoids (daidzein, genistein, isoliquiritigenin) which renders this bacterium insensitive to potentially bactericidal concentrations of glyceollin [PMID 1622242].

Reactions in order:
1. (-)-glycinol + prenyl pyrophosphate => (6αS,11αS)-3,6a,9-trihydroxy-2-prenylpterocarpan + pyrophosphate (EC 2.5.1.36; RXN-4510)
   enzyme: trihydroxypterocarpan dimethylallyltransferase [Glycine max], gene not recorded; inhibited by 3-methylbut-3-en-1-yl pyrophosphate (competitive)
2. (6αS,11αS)-3,6a,9-trihydroxy-2-prenylpterocarpan + a reduced [NADPH-hemoprotein reductase] + dioxygen => glyceollin III + an oxidized [NADPH-hemoprotein reductase] + H2O (EC 1.14.14.135; RXN-4513)
   enzyme: glyceollin synthase [Glycine max], gene not recorded; located in endoplasmic reticulum
3. (6αS,11αS)-3,6a,9-trihydroxy-2-prenylpterocarpan + a reduced [NADPH-hemoprotein reductase] + dioxygen => glyceollin II + an oxidized [NADPH-hemoprotein reductase] + H2O (EC 1.14.14.135; RXN-4512)
   enzyme: glyceollin synthase [Glycine max], gene not recorded; located in endoplasmic reticulum
   follows step 1
4. (-)-glycinol + prenyl pyrophosphate => (6αS,11αS)-3,6a,9-trihydroxy-4-prenylpterocarpan + pyrophosphate (EC 2.5.1.36; RXN-4509)
   enzyme: trihydroxypterocarpan dimethylallyltransferase [Glycine max], gene not recorded; inhibited by 3-methylbut-3-en-1-yl pyrophosphate (competitive)
5. (6αS,11αS)-3,6a,9-trihydroxy-4-prenylpterocarpan + a reduced [NADPH-hemoprotein reductase] + dioxygen => glyceollin I + an oxidized [NADPH-hemoprotein reductase] + H2O (EC 1.14.14.135; RXN-4511)
   enzyme: glyceollin synthase [Glycine max], gene not recorded
